juvenile hormone III biosynthesis II

Organisms with evidence: Zea mays, Saccharomyces cerevisiae, Aedes aegypti, Homo sapiens, Bombyx mori
Source: MetaCyc
The source copy stores no step order; order and directions below are inferred from shared metabolites.

Reaction steps:
1. (2E,6E)-farnesyl diphosphate + H2O => (2E,6E)-farnesol + diphosphate (EC 3.1.7.6; RXN-8617)
   enzyme: (E,E,)-farnesol synthase [Zea mays], encoded by TPS1 (GRMZM2G049538)
   enzyme: (2E,6E)-farnesyl diphosphate phosphatase [Saccharomyces cerevisiae], encoded by Pho8 (YDR481C); located in cytoplasm
2. (2E,6E)-farnesol + NADP+ <=> (2E,6E)-farnesal + NADPH + H+ (EC 1.1.1.216; FARNESOL-DEHYDROGENASE-RXN)
   enzyme: farnesol dehydrogenase [Aedes aegypti], encoded by SDR-1 (AaeL_AAEL017302)
   enzyme: farnesol dehydrogenase, gene not recorded
3. (2E,6E)-farnesal + NAD+ + H2O => (2E,6E)-farnesoate + NADH + 2 H+ (EC 1.2.1.94; RXN-11619)
   enzyme: farnesal dehydrogenase [Homo sapiens], encoded by ALDH3A2 (P51648); located in peroxisomal membrane, endoplasmic reticulum
   enzyme: farnesal aldehyde [Aedes aegypti], encoded by ALDH3-2 (Q16MV5)
   enzyme: farnesal dehydrogenase, gene not recorded
4. (2E,6E)-farnesoate + oxygen + a reduced [NADPH-hemoprotein reductase] => juvenile hormone III acid + an oxidized [NADPH-hemoprotein reductase] + H2O (EC 1.14.14.128; RXN-11770)
   no enzyme is linked to this step in the database
5. S-adenosyl-L-methionine + juvenile hormone III acid => juvenile hormone III + S-adenosyl-L-homocysteine (EC 2.1.1.325; RXN-11771)
   enzyme: juvenile hormone III acid methyltransferase [Bombyx mori], encoded by JHAMT (BGIBMGA010391)
   enzyme: juvenile hormone II acid methyltransferase, gene not recorded (protein juvenile hormone acid methyltransferase)
   enzyme: juvenile hormone III acid methyltransferase [Aedes aegypti], encoded by JHAMT

Genes (6): TPS1, Pho8, SDR-1, ALDH3A2, ALDH3-2, JHAMT

Identifier: PWY-6650
Synonyms: JH III biosynthesis; methyl-10R,11-epoxy-3,7,11-trimethyl-2E,6E-dodecadienoate biosynthesis; methyl (2E,6E)-(10R)-10,11-epoxy-3,7,11-trimethyl-2,6-dodecadienoate biosynthesis
Pathway class: Hormone, Neurotransmitter, and Signaling Molecule Biosynthesis; juvenile hormone III biosynthesis
Expected taxonomic range: Lepidoptera
